Porphyrin-containing compound metabolism in Paracoccus denitrificans (strain Pd 1222)

Class: Porphyrin-containing compound metabolism

Member: Siroheme decarboxylase NirDL subunit, gene nirDL (Pden_2491), UniProt Q51703, EC 4.1.1.111
  siroheme + 2 H(+) = 12,18-didecarboxysiroheme + 2 CO2 [RHEA:19093]
  Function: Involved in heme d1 biosynthesis. Catalyzes the decarboxylation of siroheme into didecarboxysiroheme.
  Evidence for the pathway: by similarity
